Reaction: 1-22:6(4Z,7Z,10Z,13Z,16Z,19Z)-2-lysophosphatidylcholine (MNXM1091655) + (9Z)-octadecenoate (MNXM1364393) = Phosphatidylcholine(22:6(4Z,7Z,10Z,13Z,16Z,19Z)/18:1(9Z)) (MNXM1093813) + H2O (WATER)
Not balanced or not checked.
Compounds:
- 1-22:6(4Z,7Z,10Z,13Z,16Z,19Z)-2-lysophosphatidylcholine (MNXM1091655; biggM:1agpc226)
- (9Z)-octadecenoate (MNXM1364393; chebi:30823), C18H33O2, charge -1, SMILES CCCCCCCC/C=C\CCCCCCCC(=O)[O-]
- Phosphatidylcholine(22:6(4Z,7Z,10Z,13Z,16Z,19Z)/18:1(9Z)) (MNXM1093813; biggM:pc226n31819Z)
- H2O (WATER; mnx:WATER), H2O, charge 0, SMILES [H]O[H]

The same reaction in each source database:
- BiGG: H+ + Octadecenoate (n-C18:1) + 1-22:6(4Z,7Z,10Z,13Z,16Z,19Z)-2-lysophosphatidylcholine = H2O H2O + Phosphatidylcholine(22:6(4Z,7Z,10Z,13Z,16Z,19Z)/18:1(9Z))

Names: Phospholipase A2 (22:6(4Z,7Z,10Z,13Z,16Z,19Z)/18:1(9Z)) (phosphatidylcholine)

Source identifiers: BiGG PLA2PC_DHA_OLE_c
MetaNetX MNXR160856
